Organism: Homo sapiens

Complexes listed under this subunit:
[this subunit] x2 [PDB; PDB:3zm9, PDB:5eqe, PDB:8bi6, PDB:7nb3, PDB:2ckq, PDB:5eqy, PDB:5w6o, PDB:5afv]

Subunit: CHKA